# N-acetyltransferase 10
KEGG ortholog K14521
Symbol: NAT10, KRE33
EC: 2.3.1.-

Pathways:
* Ribosome biogenesis in eukaryotes (map03008)

Functional classification:
* KEGG Orthology (KO) > Brite Hierarchies > Protein families: genetic information processing > Ribosome biogenesis
* Ribosome biogenesis > Eukaryotic type > 90S particles > Other 90S particles

Genes in model organisms:
* Homo sapiens (human): NAT10
* Mus musculus (house mouse): Nat10
* Drosophila melanogaster (fruit fly): l(1)G0020
* Caenorhabditis elegans (nematode): nath-10
* Saccharomyces cerevisiae (budding yeast): KRE33
* Arabidopsis thaliana (thale cress): AT1G10490, AT3G57940
* Rattus norvegicus (rat): Nat10
* Danio rerio (zebrafish): nat10
* Schizosaccharomyces pombe (fission yeast): nat10
* Oryza sativa japonica (Japanese rice): 4351627

Cross-references:
* COG: COG1444

References:
* Shen Q et al. NAT10, a nucleolar protein, localizes to the midbody and regulates cytokinesis and acetylation of microtubules. Exp Cell Res 315:1653-67 (2009) doi:10.1016/j.yexcr.2009.03.007
